Polyprenyl Diphosphate Biosynthesis in Methanococcus maripaludis
Subsystem of Richards2016 - Genome-scale metabolic reconstruction of Methanococcus maripaludis (iMR539) (BioModels BIOMD0000001099), a genome-scale metabolic model of Methanococcus maripaludis. It holds 4 reactions and 1 gene.

1. GGTT, EC 2.5.1.81
   Isopentenyldiphosphate + Geranylgeranyl diphosphate -> PPi + pendp  (cytosol)
   Genes: MMP0045

2. PPTT, EC 2.5.1.33
   Isopentenyldiphosphate + pendp -> PPi + all-trans-Hexaprenyl diphosphate  (cytosol)
   Genes: MMP0045

3. trans-hexaprenyltranstransferase, EC 2.5.1.30
   Isopentenyldiphosphate + all-trans-Hexaprenyl diphosphate <-> PPi + all-trans-Heptaprenyl diphosphate  (cytosol)
   Genes: MMP0045

4. rxn12008, EC 2.5.1.-
   Isopentenyldiphosphate + all-trans-Heptaprenyl diphosphate -> PPi + Farnesylfarnesylgeraniol  (cytosol)
   Genes: MMP0045